Automatic matches of the figure's words to Homo sapiens gene names (unchecked): ALDOC, PGD, TKT, PRLR, PC

Caption: Sugar metabolism pathways in MCF-7 and ZR75-1 cells profiled by GenMAPP. Common genes are denoted by an * and significant genes with a fold change of ≥5 and ≤-5 were taken. Genes in the GO list were rearranged with the GenMAPP to depict the glycolysis/gluconeogenesis pathways in (a) MCF-7, (b) ZR75-1 cells and the (c) pentose phosphate (hexose monophosphate shunt, HMS) pathway in ZR75-1 cells.
Paper: An integrated analysis of genes and pathways exhibiting metabolic differences between estrogen receptor positive breast cancer cells. Soma Mandal, et al. BMC Cancer. 2007;7:181-181. PMC2148057, F6
Pathway figure: Sugar metabolism pathways in MCF-7 and ZR75-1 cells profiled by GenMAPP
